Curated chemical-gene interactions, Comparative Toxicogenomics Database
Organism: Rattus norvegicus

Interactions in context:
- the compound analog inhibits the reaction [Cisplatin results in decreased expression of BCL2 mRNA] (PMID 23603837)
- the compound analog inhibits the reaction [Cisplatin results in increased expression of CASP12 mRNA] (PMID 23603837)
- the compound analog inhibits the reaction [Cisplatin results in increased expression of CASP12 protein] (PMID 23603837)
- the compound analog inhibits the reaction [Cisplatin results in increased activity of CASP3 protein] (PMID 23603837)
- the compound analog inhibits the reaction [Cisplatin results in increased expression of CCL2 protein] (PMID 23603837)
- the compound analog inhibits the reaction [Cisplatin results in increased expression of CYBB mRNA] (PMID 23603837)
- the compound analog inhibits the reaction [Cisplatin results in increased secretion of HAVCR1 protein] (PMID 23603837)
- the compound analog inhibits the reaction [Cisplatin results in increased expression of HSPA5 mRNA] (PMID 23603837)
- the compound analog inhibits the reaction [Cisplatin results in increased expression of HSPA5 protein] (PMID 23603837)
- the compound analog inhibits the reaction [Cisplatin results in increased expression of IL1B mRNA] (PMID 23603837)
- the compound analog inhibits the reaction [Cisplatin results in increased expression of IL6 mRNA] (PMID 23603837)
- the compound analog inhibits the reaction [Cisplatin results in increased expression of NOX1 mRNA] (PMID 23603837)
- the compound analog inhibits the reaction [Cisplatin results in decreased expression of SOD1 mRNA] (PMID 23603837)
- the compound analog inhibits the reaction [Cisplatin results in increased expression of TNF mRNA] (PMID 23603837)
- the compound analog inhibits the reaction [Cisplatin results in increased expression of TNF protein] (PMID 23603837)

Effects on cell and tissue processes:
- the compound analog inhibits the reaction [Cisplatin results in increased apoptotic process], in Kidney (PMID 23603837)
- the compound affects spermatogenesis, in Sertoli Cells (PMID 3109380)

Compound: Eicosanoids (MeSH D015777)
